Pathway figure: IL-32 signaling pathways modulate immune and nonimmune cell responses
Paper: Interleukin-32: a Pandora’s box in human immunodeficiency virus infection. Abualgasim Elgaili Abdalla, et al. Front Immunol. 2025 Nov 26;16(NA). PMC12689581, F3
Candidate Homo sapiens genes, from OCR of the figure and alias matching: IL32, PFKFB3, STAT3, TNF, CCL5, CD4, AHR, FOXP3, VCAM1, ICAM1, IL10

Caption: IL-32 signaling pathways modulate immune and nonimmune cell responses. (a) IL-32 orchestrates a spectrum of signaling events through interactions with PR3, PAR2, and PKC, thereby modulating cytokine production by myeloid lineage cells and bone marrow (BM) stromal cells. (b) IL-32’s interaction with integrins directly influences the biological activities of nonimmune cells, such as endothelial cells and keratinocytes. In macrophages, IL-32β can directly activate the FAK-STAT3 pathway, leading to the polarization of macrophages into anti-inflammatory phenotypes. (c) IL-32 exerts a dual regulatory role in lymphocyte function by promoting the production of IFNγ by CD8+ T cells, while also driving CD4+ T cell polarization toward a regulatory (Treg) phenotype. However, IL-32α induces helper T cell differentiation into the Th17 subset. ND, not determined; PM, particulate matter
